MNXR179109: acetylornithine deacetylase

Reaction: H(+) (MNXM1) + acetate (MNXM26) + ornithine (MNXM741174) = N(2)-acetyl-L-ornithine (MNXM817) + H2O (WATER)
Mass and charge balanced.
EC numbers: 3.5.1.16 (acetylornithine deacetylase)

The same reaction in each source database:
- ModelSEED rxn29983 (acetylornithine deacetylase; ACODA): H2O + N-Acetylornithine = Acetate + Ornithine
